NGG1 (SGD:S000002583)
Organism: Saccharomyces cerevisiae S288C
Type: Gene Ontology causal activity model

Annotated activities:
- NGG1 acts in chromatin organization [PMID 9674426]
Other statements:
- NGG1 (contributes to histone acetyltransferase activity) [PMID 11773077]
- NGG1 (part of ADA complex) [PMID 10490601]
- NGG1 (part of SAGA complex) [PMID 9674426]
- NGG1 (part of SLIK (SAGA-like) complex) [PMID 12446794]